Glutathione metabolism in Caenorhabditis elegans
Subsystem of Yilmaz2016 - Genome scale metabolic model - Caenorhabditis elegans (iCEL1273) (BioModels MODEL1604210000), a genome-scale metabolic model of Caenorhabditis elegans. It holds 12 reactions and 23 genes.

- Oxidized glutathione + H+ + NADPH => 2 Reduced glutathione + NADP+ in the mitochondria. glutathione:NADP+ oxidoreductase, encoded by trxr-2.
- Reduced glutathione + H2O <=> Cys-Gly + L-Glutamate in the cytosol. glutathione gamma-glutamylaminopeptidase, encoded by C53D5.5 or H14N18.4 or T03D8.6 or T19H12.6 or Y7A9A.1 or Y97E10AR.2.
- ATP + L-Cysteine + L-Glutamate => ADP + gamma-L-Glutamyl-L-cysteine + H+ + Phosphate in the cytosol. L-glutamate:L-cysteine gamma-ligase (ADP-forming), encoded by gcs-1 or gclm-1.
- ATP + gamma-L-Glutamyl-L-cysteine + Glycine => ADP + Reduced glutathione + H+ + Phosphate in the cytosol. gamma-L-glutamyl-L-cysteine:glycine ligase (ADP-forming), encoded by gss-1.
- L-Alanine + Reduced glutathione => Cys-Gly + 5-L-Glutamyl-L-alanine in the cytosol. glutathione:L-amino-acid 5-glutamyltransferase, encoded by C53D5.5 or H14N18.4 or T03D8.6 or T19H12.6 or Y7A9A.1 or Y97E10AR.2.
- Cys-Gly + H2O => L-Cysteine + Glycine in the cytosol. L-cysteinylglycine dipeptidase, encoded by (lap-1 or lap-2) or anp-1.
- 5-L-Glutamyl-L-alanine => 5-Oxoproline + L-Alanine in the cytosol. (5-L-Glutamyl)-L-alanine 5-glutamyltransferase (cyclizing), encoded by C44B7.7.
- 5-Oxoproline + ATP + 2 H2O => ADP + L-Glutamate + H+ + Phosphate in the cytosol. 5-oxo-L-proline amidohydrolase (ATP-hydrolysing), encoded by Y38F2AR.12.
- 2 Reduced glutathione + Hydrogen peroxide <=> Oxidized glutathione + 2 H2O in the cytosol. glutathione:hydrogen-peroxide oxidoreductase, encoded by gpx-1 or gpx-2 or gpx-3 or gpx-4 or gpx-5 or gpx-7 or gpx-8.
- Oxidized glutathione + H+ + NADPH => 2 Reduced glutathione + NADP+ in the cytosol. glutathione:NADP+ oxidoreductase, encoded by gsr-1.
- Dehydroascorbate + 2 Reduced glutathione => L-Ascorbate + Oxidized glutathione in the cytosol. glutathione dehydrogenase (ascorbate), encoded by unknown gene.
- gamma-L-Glutamyl-L-cysteine => 5-Oxoproline + L-Cysteine in the cytosol. (5-L-Glutamyl)-L-cysteine 5-glutamyltransferase (cyclizing), encoded by C44B7.7.

Genes: C53D5.5, H14N18.4, T03D8.6, T19H12.6, Y7A9A.1, Y97E10AR.2, C44B7.7, Y38F2AR.12, gcs-1, gclm-1, gss-1, lap-1, lap-2, anp-1, gsr-1, gpx-1, gpx-2, gpx-3, gpx-4, gpx-5, gpx-7, gpx-8, trxr-2